N-hydroxypentahomomethionine (cpd24138) in ModelSEED biochemistry

formula C10H20NO3S, charge -1, mass 235.0; SMILES CSCCCCCCCC(NO)C(=O)[O-]; InChIKey DPWLWTOLQTUIJL-UHFFFAOYSA-M

MetaCyc CPD-14039

Formed in:
- NADPH + O2 + Pentahomomethionine => H2O + NADP + N-hydroxypentahomomethionine (rxn23305, EC 1.14.13.-)
- O2 + Pentahomomethionine + Reduced flavin <=> H2O + 2 H+ + Flavin + N-hydroxypentahomomethionine (rxn45121)
Consumed in:
- NADPH + O2 + H+ + N-hydroxypentahomomethionine => H2O + NADP + N,N-dihydroxypentahomomethionine (rxn23306, EC 1.14.13.-)
- O2 + Reduced flavin + N-hydroxypentahomomethionine <=> H2O + H+ + Flavin + N,N-dihydroxypentahomomethionine (rxn47550)